Pathway: protoporphyrin-IX biosynthesis
Organism: Listeria monocytogenes serotype 4b (strain F2365)

Class: Porphyrin-containing compound metabolism

Sub-pathway: 5-aminolevulinate from L-glutamyl-tRNA(Glu)
Step 1 of 2: Glutamyl-tRNA reductase, gene hemA (LMOf2365_1578), UniProt Q71ZB1, EC 1.2.1.70
  (S)-4-amino-5-oxopentanoate + tRNA(Glu) + NADP(+) = L-glutamyl-tRNA(Glu) + NADPH + H(+) [RHEA:12344]
  Function: Catalyzes the NADPH-dependent reduction of glutamyl-tRNA(Glu) to glutamate 1-semialdehyde (GSA).
  Evidence for the pathway: by sequence model
Step 2 of 2: Glutamate-1-semialdehyde 2,1-aminomutase 1, gene hemL1 (LMOf2365_1574), UniProt Q71ZB5, EC 5.4.3.8
  (S)-4-amino-5-oxopentanoate = 5-aminolevulinate [RHEA:14265]
  Cofactors: pyridoxal 5'-phosphate
  Location: Cytoplasm
  Evidence for the pathway: by sequence model
Step 2 of 2: Glutamate-1-semialdehyde 2,1-aminomutase 2, gene hemL2 (LMOf2365_1709), UniProt Q71YY2, EC 5.4.3.8
  (S)-4-amino-5-oxopentanoate = 5-aminolevulinate [RHEA:14265]
  Cofactors: pyridoxal 5'-phosphate
  Location: Cytoplasm
  Evidence for the pathway: by sequence model

Sub-pathway: coproporphyrinogen-III from 5-aminolevulinate
Step 2 of 4: Porphobilinogen deaminase, gene hemC (LMOf2365_1577), UniProt Q71ZB2, EC 2.5.1.61
  4 porphobilinogen + H2O = hydroxymethylbilane + 4 NH4(+) [RHEA:13185]
  Cofactors: dipyrromethane
  Function: Tetrapolymerization of the monopyrrole PBG into the hydroxymethylbilane pre-uroporphyrinogen in several discrete steps.
  Evidence for the pathway: by sequence model
Step 4 of 4: Uroporphyrinogen decarboxylase, gene hemE (LMOf2365_2245), UniProt Q71XF3, EC 4.1.1.37
  uroporphyrinogen III + 4 H(+) = coproporphyrinogen III + 4 CO2 [RHEA:19865]
  Location: Cytoplasm
  Function: Catalyzes the decarboxylation of four acetate groups of uroporphyrinogen-III to yield coproporphyrinogen-III.
  Evidence for the pathway: by sequence model
